Organism: Escherichia coli K-12 MG1655
EC: 7.2.2.17
Location: Cell inner membrane; Peripheral membrane protein (Potential)
General function: Involved in nucleotide binding
Specific function: Part of the binding-protein-dependent transport system for ferric enterobactin. Probably responsible for energy coupling to the transport system

## Reactions
ADP + Phosphate + 4 Hydrogen ion + Heme + Nickel(2+) + Iron chelate + Taurine + Molybdate + Magnesium + Fe3+ + Potassium + Polyamine + vitamin B12 + Sulfate + glycerol-3-phosphate + Phosphonate + D-Maltose <=> Adenosine triphosphate + 3 Hydrogen ion + Water (R00086; PMID 21988831)

## Pathways
Biosynthesis of siderophore group nonribosomal peptides (PW000760); inner membrane transport (PW000786); ABC transporters (ec02010); Biosynthesis of siderophore group nonribosomal peptides (ec01053)

## Metabolites
Adenosine triphosphate; ADP; ferric 2,3-dihydroxybenzoylserine; Ferric enterobactin; Hydrogen ion; Phosphate; Water

## Gene Ontology
Function: adenyl nucleotide binding; adenyl ribonucleotide binding; ATP binding; ATPase activity; binding; catalytic activity; hydrolase activity; hydrolase activity, acting on acid anhydrides; hydrolase activity, acting on acid anhydrides, in phosphorus-containing anhydrides; nucleoside binding; nucleoside-triphosphatase activity; nucleotide binding; purine nucleoside binding; pyrophosphatase activity

## References
PMID 9278503, PMID 16738553, PMID 1838574

Protein: Ferric enterobactin transport ATP-binding protein fepC (fepC, b0588, UniProt P23878)